# Isotretinoin
KEGG drug group DG00434

Class
Vitamin and mineral
DG01604  Retinol derivative

Members
D00348  Isotretinoin (JAN/USP)  <US>
D04636  Isotretinoin anisatil (USAN)

Comment
ATC code: D10AD04 D10BA01
